Programmed Cell Death

Organism: Homo sapiens
Source: Reactome R-HSA-5357801; GO: programmed cell death (GO:0012501)

Cell death is a fundamental cellular response that has a crucial role in shaping our bodies during development and in regulating tissue homeostasis by eliminating unwanted cells. There are a number of different forms of cell death, each with a corresponding number of complex subprocesses. The first form of regulated or programmed cell death to be characterized was apoptosis. Evidence has emerged for a number of regulated non-apoptotic cell death pathways, including some with morphological features that were previously attributed to necrosis. More recently necrosis has been subdivided into parts including programmed necrotic cell death processes, such as RIP1-mediated regulated necrosis or pyroptosis.
Reactome currently represents programmed cell death using the model of extrinsic signalling that leads to a molecular decision point pivoting on caspase-8 activation or inhibition. Caspase-8 activation tilts the cell towards apoptosis, while caspase-8 inhibition tilts the cell towards Regulated Necrosis.
The terminology and molecular definitions of cell death-related events annotated here are consistent with the 2015 recommendations of the Nomenclature Committee on Cell Death (NCCD) (Galluzzi L et al. 2015).
PMID: 18414491, 25236395

Contains the pathways:
- Apoptosis
- Regulated Necrosis

Genes (sub-pathways included) (198): ACIN1, ADD1, ADRM1, AKT1, AKT2, AKT3, APAF1, APC, APIP, APPL1, ARHGAP10, AVEN, BAD, BAK1, BAX, BBC3, BCAP31, BCL2, BCL2L1, BCL2L11, BID, BIRC2, BIRC3, BMF, BMX, C1QBP, CARD8, CASP1, CASP3, CASP4, CASP5, CASP6, CASP7, CASP8, CASP9, CD14, CDC37, CDH1, CDKN2A, CFLAR, CHMP2A, CHMP2B, CHMP3, CHMP4A, CHMP4B, CHMP4C, CHMP6, CHMP7, CLSPN, CTNNB1, CYCS, DAPK1, DAPK2, DAPK3, DBNL, DCC, DFFA, DFFB, DIABLO, DNM1L, DSG1, DSG2, DSG3, DSP, DYNLL1, DYNLL2, E2F1, ELANE, FADD, FAS, FASLG, FLOT1, FLOT2, FNTA, GAS2, GSDMD, GSDME, GSN, GZMB, H1-0, H1-1, H1-2, H1-3, H1-4, H1-5, HMGB1, HMGB2, HSP90AA1, IL18, IL1A, IL1B, IRF1, IRF2, ITCH, KPNA1, KPNB1, LMNA, LMNB1, LY96, MAGED1, MAPK1, MAPK3, MAPK8, MAPT, MLKL, NMT1, OCLN, OGT, OMA1, OPA1, PAK2, PDCD6IP, PELI1, PKP1, PLEC, PMAIP1, PPP1R13B, PPP3CC, PPP3R1, PRKCD, PRKCQ, PRKN, PSMA1, PSMA2, PSMA3, PSMA4, PSMA5, PSMA6, PSMA7, PSMB1, PSMB2, PSMB3, PSMB4, PSMB5, PSMB6, PSMB7, PSMC1, PSMC2, PSMC3, PSMC4, PSMC5, PSMC6, PSMD1, PSMD11, PSMD12, PSMD13, PSMD14, PSMD2, PSMD3, PSMD6, PSMD7, PSMD8, PTK2, RIPK1, RIPK3, ROCK1, RPS27A, SATB1, SDCBP, SEM1, SEPTIN4, SFN, SPTAN1, STAT3, STK24, STK26, STUB1, TFDP1, TFDP2, TICAM1, TICAM2, TJP1, TJP2, TLR4, TNFRSF10A, TNFRSF10B, TNFSF10, TP53, TP53BP2, TP63, TP73, TRADD, TRAF2, UACA, UBA52, UBB, UBC, UBE2L3, UNC5A, UNC5B, VIM, XIAP, YWHAB, YWHAE, YWHAG, YWHAH, YWHAQ, YWHAZ
Molluscum contagiosum virus subtype 1 genes: MC159L
Human herpesvirus 8 strain GK18 genes: ORF71
Human alphaherpesvirus 1 strain 17 genes: RIR1
Influenza A virus (A/Puerto Rico/8/1934(H1N1)) genes: NS